TACR1: innate immunity interactions
Curated in InnateDB. Organism: Homo sapiens.

GPRASP1 physically associates with TACR1 (physical association). pull down, PMID 15452121
GRK5 phosphorylates TACR1 (phosphorylation reaction; TACR1 as enzyme target, GRK5 as enzyme). protein kinase assay, PMID 12067742
SNX1 physically associates with TACR1 (physical association). pull down, PMID 15452121